Acetic acid: biotransformation pathway (enviPath, EAWAG-SOIL)

Acetic acid is a natural component of the primary metabolism in all living organisms. The primarily degradation of acetate is fast, with complete incorporation into organic substances within 2 days. The main part is incorporated into humic or fulvic acids. In soil, acetic acid is fast metabolised within 2 days (DT50 ≤ 2 days). Validation is not possible (not performed according to a guidline).